MNXR154367: Citrate hydro-lyase (cis-aconitate-forming)

Reaction: cis-aconitate + H2O = citrate
Mass and charge balanced.
EC numbers: 4.2.1.3 (aconitate hydratase); 4.2.1.4 (Transferred entry: 4.2.1.3)

The same reaction in each source database:
- BiGG ACN_a_m (Citrate hydro-lyase (cis-aconitate-forming)): Citrate = H2O H2O + Cis-Aconitate
- BiGG ACONTa (Aconitase (half-reaction A, Citrate hydro-lyase)): Cis-Aconitate + H2O H2O = Citrate
- BiGG ACONTa_1 (Aconitase I): H2O H2O + Cis-Aconitate = Citrate
- BiGG r0317 (Citrate hydro-lyase Citrate cycle (TCA cycle) / Glyoxylate and dicarboxylate metabolism): H2O H2O + Cis-aconitate(3-); (1Z)-prop-1-ene-1,2,3-tricarboxylat = Citrate
- KEGG R01325 (citrate hydro-lyase (cis-aconitate-forming)): Citrate <=> cis-Aconitate + H2O
- MetaCyc ACONITATEDEHYDR-RXN: citrate <=> cis-aconitate + H2O
- Rhea 10228: citrate = cis-aconitate + H2O
- SABIO-RK 268: Citrate = H2O + cis-Aconitate
- ModelSEED rxn00974 (citrate hydro-lyase (cis-aconitate-forming); 2-methylaconitate hydratase; AcnB; AconDHatase; Aconitate hydratase; R01325; aconitase; aconitase (citrate hydro-lyase); aconitase (half-reaction A, Citrate hydro-lyase); aconitate hydratase; aconitate hydratase, putative / citrate hydro-lyase/aconitase, putative; cis-aconitase; citrate hydro-lyase; citrate(isocitrate) hydro-lyase; citrate(isocitrate) hydro-lyase (cis-aconitate-forming)): Citrate = H2O + cis-Aconitate
- ModelSEED rxn19039 (aconitase; 2-methylaconitate hydratase; ACONITATEDEHYDR-RXN.m; AcnB; AconDHatase; Aconitate hydratase; aconitase (citrate hydro-lyase); aconitase (half-reaction A, Citrate hydro-lyase); aconitate hydratase; aconitate hydratase, putative / citrate hydro-lyase/aconitase, putative; cis-aconitase; citrate hydro-lyase; citrate hydro-lyase (cis-aconitate-forming); citrate(isocitrate) hydro-lyase; citrate(isocitrate) hydro-lyase (cis-aconitate-forming)): Citrate = H2O + cis-Aconitate
- ModelSEED rxn30619 (AconDHatase; 2-methylaconitate hydratase; AcnB; Aconitate hydratase; aconitase; aconitase (citrate hydro-lyase); aconitase (half-reaction A, Citrate hydro-lyase); aconitate hydratase; aconitate hydratase, putative / citrate hydro-lyase/aconitase, putative; cis-aconitase; citrate hydro-lyase; citrate hydro-lyase (cis-aconitate-forming); citrate(isocitrate) hydro-lyase; citrate(isocitrate) hydro-lyase (cis-aconitate-forming)): Citrate = H2O + cis-Aconitate
- ModelSEED rxn31223 (aconitate hydratase, cytoplasmic, putative / citrate hydro-lyase/aconitase, putative; 2-methylaconitate hydratase; AcnB; AconDHatase; Aconitate hydratase; R_R01325_x; aconitase; aconitase (citrate hydro-lyase); aconitase (half-reaction A, Citrate hydro-lyase); aconitate hydratase; aconitate hydratase, putative / citrate hydro-lyase/aconitase, putative; cis-aconitase; citrate hydro-lyase; citrate hydro-lyase (cis-aconitate-forming); citrate(isocitrate) hydro-lyase; citrate(isocitrate) hydro-lyase (cis-aconitate-forming)): Citrate = H2O + cis-Aconitate
- ModelSEED rxn33227 (Aconitate hydratase; 2-methylaconitate hydratase; AcnB; AconDHatase; aconitase; aconitase (citrate hydro-lyase); aconitase (half-reaction A, Citrate hydro-lyase); aconitate hydratase; aconitate hydratase, putative / citrate hydro-lyase/aconitase, putative; cis-aconitase; citrate hydro-lyase; citrate hydro-lyase (cis-aconitate-forming); citrate(isocitrate) hydro-lyase; citrate(isocitrate) hydro-lyase (cis-aconitate-forming); rxn141_p): Citrate = H2O + cis-Aconitate
- ModelSEED rxn33231 (Aconitate hydratase; 2-methylaconitate hydratase; AcnB; AconDHatase; aconitase; aconitase (citrate hydro-lyase); aconitase (half-reaction A, Citrate hydro-lyase); aconitate hydratase; aconitate hydratase, putative / citrate hydro-lyase/aconitase, putative; cis-aconitase; citrate hydro-lyase; citrate hydro-lyase (cis-aconitate-forming); citrate(isocitrate) hydro-lyase; citrate(isocitrate) hydro-lyase (cis-aconitate-forming); rxn141_v): Citrate = H2O + cis-Aconitate
- VMH r0317: Citrate => Water + cis-aconitate(3-)
